Biosynthesis of bottromycin D in Streptomyces sp. WMMB272

Organism: Streptomyces sp. WMMB272 (NCBI taxon 1234059)
Biosynthetic class: ribosomal, RiPP (RiPP type Bottromycin; precursor peptide bstA, core GPAVVFDC)
Locus: JX827389.1, positions 12177-26921. Evidence linking the locus to the compound: Knock-out studies
Annotation: completeness unknown, quality questionable.

Compounds
- bottromycin D: C40H58N8O7S, 794.4149 Da; SMILES COC(=O)C[C@H](NC(=O)[C@@H](NC(=O)[C@@H](\N=C1/NCC(=O)N2CC[C@@H](C)[C@H]2C(=O)N[C@@H](C)C(=O)N[C@H]1C(C)(C)C)C(C)(C)C)[C@@H](C)C1=CC=CC=C1)C1=NC=CS1; bioactivity: antibacterial; database ids pubchem:71470785

Two genes missing from BGC (a regulatory protein 'botR' and a hydrolase-like protein 'botP') due to location at end of contig.

Genes, in cluster order
- bstK (AFU90407.1; 419 aa, - strand): MFS-family/H+ antiporter. predicted role: transport
- bstB (AFU90406.1; 276 aa, - strand): O-methyltransferase
- bstC (AFU90405.1; 653 aa, + strand): radical SAM-dependent protein. predicted role: biosynthetic, additional; domains TIGR03975, Bottromycin_Methyltransferase_RRE
- bstA (AFU90404.1; 46 aa, + strand): precursor peptide
- bstD (AFU90403.1; 391 aa, + strand): YcaO protein. predicted role: biosynthetic, additional; domains YcaO
- bstE (AFU90402.1; 444 aa, + strand): YcaO protein. predicted role: biosynthetic, additional; domains YcaO
- bstF (AFU90401.1; 637 aa, + strand): radical SAM-dependent protein. predicted role: biosynthetic, additional; domains TIGR03975, Bottromycin_Methyltransferase_RRE
- bstG (AFU90400.1; 280 aa, + strand): alpha-beta hydrolase. predicted role: biosynthetic; domains botH, PF00561, Abhydrolase_6
- bstH (AFU90399.1; 423 aa, + strand): amidohydrolase
- bstI (AFU90398.1; 379 aa, + strand): cytochrome P450. predicted role: biosynthetic, additional; domains p450
- bstJ (AFU90397.1; 615 aa, + strand): radical SAM-dependent protein. predicted role: biosynthetic, additional; domains TIGR03975, Bottromycin_Methyltransferase_RRE

References: PMID 22984777, doi:10.1039/D0NP00097C